synucleinopathy
Homo sapiens, PhosphoSitePlus disease-associated sites

Proteins with increased modification (1):
- SNCA (synuclein alpha): S129-p increased; PMID 16847063, 12505616
